Text mining of the figure suggests these Homo sapiens genes: MYD88, IRAK1, TRAF6, CTNNB1, BMP2, RUNX2, MT-CO2, MMP3

Caption: East Asian Herbal Medicine (EAHM) effect on bone to prevent osteoporosis. Osteoblast proliferation/differentiation occur through the activation of signaling pathways such as Wnt/β-catenin, MAPK or by inhibiting the NF-kB and RANKL/RANK. EAHM compounds (green circles) such as Icariin, Triptolide, Mangiferin, Naringin, Curcumin, Quercetin, Ugonin K, Tanshinone IIA, Avicularin and Emodin can alter several targets to exhibit anti-osteoporosis effects. Inverted T marks (⊥) denote inhibition whereas arrows (↓) indicate the activation (Figure generated by Biorender.com)
Paper: Emerging Roles of Natural Compounds in Osteoporosis: Regulation, Molecular Mechanisms and Bone Regeneration. Sidra Ilyas, et al. Pharmaceuticals (Basel). 2024 Aug;17(8). PMC11356869, F2
Pathway figure: East Asian Herbal Medicine (EAHM) effect on bone to prevent osteoporosis
